Reaction: UDP (MNXM1102128) + Chondroitin sulfate A (GalNAc4S-GlcA) and B (IdoA2S-GalNAc4S), precursor 2 (MNXM148157) = UDP-alpha-D-glucuronate (MNXM1104890) + Chondroitin sulfate A (GalNAc4S-GlcA), B (IdoA2S-GalNAc4S), and E (GalNAc4,6diS-GlcA), precursor 1 (MNXM147450)
Not balanced or not checked.

The same reaction in each source database:
- BiGG: H+ + Chondroitin sulfate A (GalNAc4S-GlcA) and B (IdoA2S-GalNAc4S), precursor 2 + UDP C9H11N2O12P2 = Chondroitin sulfate A (GalNAc4S-GlcA), B (IdoA2S-GalNAc4S), and E (GalNAc4,6diS-GlcA), precursor 1 + UDP-D-glucuronate

Names: Chondroitin glucuronyltransferase II, Golgi apparatus

Source identifiers: BiGG GLCAT2g
MetaNetX MNXR100166
